Ortholog: agmatine deiminase
KEGG ortholog K10536
Symbol: aguA
EC: 3.5.3.12

Reactions catalysed
  Agmatine + H2O <=> N-Carbamoylputrescine + Ammonia (R01416)

Pathways
  Arginine and proline metabolism (map00330)
  Metabolic pathways (map01100)
  Biosynthesis of secondary metabolites (map01110)

Functional classification
  Enzymes > 3. Hydrolases > 3.5  Acting on carbon-nitrogen bonds, other than peptide bonds > 3.5.3  In linear amidines > 3.5.3.12  agmatine deiminase

Genes in model organisms
  Arabidopsis thaliana (thale cress): EMB1873
  Oryza sativa japonica (Japanese rice): 9272649
  Pseudomonas aeruginosa PAO1: aguA

Cross-references
  COG: COG2957
  GO: 0047632

References
  Nakada Y et al. Molecular characterization and regulation of the aguBA operon, responsible for agmatine utilization in Pseudomonas aeruginosa PAO1. J Bacteriol 183:6517-24 (2001) doi:10.1128/JB.183.22.6517-6524.2001
